# Boldenone
KEGG drug group DG01275

## Class
Hormonal agent
DG01590  Androgen receptor agonist
DG01605  Anabolic steroid

## Members
D07536  Boldenone (INN)
D03145  Boldenone undecylenate (USAN)
